Category: Preautophagosomal structure
Organism: Homo sapiens
Source: UniProt location, location

Members (12):
ATG101, ATG13, ATG7, BCAS3, PHAF1, RB1CC1, SQSTM1, TAX1BP1, ULK1, WDR45, WDR45B, ZFYVE1